Organism: Deinococcus deserti (strain DSM 17065 / CIP 109153 / LMG 22923 / VCD115)

Member: Elongation factor P, gene efp (Deide_03300), UniProt C1CZB4
  Location: Cytoplasm
  Function: Involved in peptide bond synthesis. Stimulates efficient translation and peptide-bond synthesis on native or reconstituted 70S ribosomes in vitro. Probably functions indirectly by altering the affinity of the ribosome for aminoacyl-tRNA, thus increasing their reactivity as acceptors for peptidyl transferase.
  Evidence for the pathway: by sequence model

Pathway: polypeptide chain elongation (protein biosynthesis) in Deinococcus deserti (strain DSM 17065 / CIP 109153 / LMG 22923 / VCD115).
